Reaction: ATP + Coenzyme A + (S)-3-Hydroxybutanoate <-> Diphosphate + AMP + (S)-3-Hydroxybutanoyl-CoA (SABIO-RK)

Zoogloea ramigera: acetoacetate---CoA ligase (EC 6.2.1.16). Source: Purification and characterization of acetoacetyl-CoA synthetase from Zoogloea ramigera I-16-M (PMID 7140777).
  - (S)-3-Hydroxybutanoate + Coenzyme A + ATP => (S)-3-Hydroxybutanoyl-CoA + AMP + Diphosphate; cofactor K+, Mg2+; rate law Michaelis-Menten; pH 8.4, 30 °C; concentration((S)-3-Hydroxybutanoate) 0.00014 to 0.001 M, Km((S)-3-Hydroxybutanoate) 0.0014 M, concentration(Mg2+) 0.005 M, concentration(Coenzyme A) 0.0005 M, concentration(unknown compound) 0.00053 mg/ml, concentration(ATP) 0.001 M, concentration(K+) 0.05 M